ginsenoside Rd (cpd25616) in ModelSEED biochemistry

formula C48H82O18, charge 0, mass 946.0; SMILES CC(C)=CCCC(C)(O[C@@H]1O[C@H](CO)[C@@H](O)[C@H](O)[C@H]1O)[C@H]1CC[C@]2(C)[C@@H]1[C@H](O)C[C@@H]1[C@@]3(C)CC[C@H](O[C@@H]4O[C@H](CO)[C@@H](O)[C@H](O)[C@H]4O[C@@H]4O[C@H](CO)[C@@H](O)[C@H](O)[C@H]4O)C(C)(C)[C@@H]3CC[C@]12C; InChIKey RLDVZILFNVRJTL-IWFVLDDISA-N

Synonyms: (20S)-ginsenoside Rd; (3beta,12beta)-20-(beta-D-glucopyranosyloxy)-12-hydroxydammar-24-en-3-yl 2-O-beta-D-glucopyranosyl-beta-D-glucopyranoside; (3beta,12beta,20S)-20-[(beta-D-glucopyranosyl)oxy]-3-[(beta-D-glucopyranosyl-(1->2)-beta-D-glucopyranosyl)oxy]dammar-24-en-12-ol; (GS)-Rd; 2-O-beta-D-glucopyranosyl-(3beta,12beta)-20-(beta-D-glucopyranosyloxy)-12-hydroxydammara-24-en-3-yl-beta-D-glucopyranoside; 3-O-(beta-D-glucopyranosyl-(1->2)-beta-D-glucopyranosyl)-20-O-beta-D-glucopyranosyl-20(S)-protopanaxadiol; G-Rd; GS-Rd

MetaCyc CPD-9249; ChEBI 67988

Formed in:
- H2O + ginsenoside Rb1 <=> beta-D-Glucose + ginsenoside Rd (rxn21423, EC 2.3.1.-)
- Dammarenediol II => ginsenoside Rd (rxn25212)
- H2O + ginsenoside Rb3 <=> Xylose + ginsenoside Rd (rxn41120, EC 3.2.1.195)
- H2O + ginsenoside Rb2 <=> L-Arabinose + ginsenoside Rd (rxn41372)
- H2O + ginsenoside Rb1 <=> D-Glucose + ginsenoside Rd (rxn41875)
- H2O + ginsenoside Rc <=> L-Arabinofuranose + ginsenoside Rd (rxn43199)
- UDP-glucose + 20(S)-ginsenoside Rg3 <=> UDP + H+ + ginsenoside Rd (rxn43542)
- UDP-glucose + ginsenoside F2 <=> UDP + H+ + ginsenoside Rd (rxn44067, EC 2.4.1.du)
- UDP-glucose + (20S)-ginsenoside F2 <=> UDP + H+ + ginsenoside Rd (rxn54389)
Consumed in:
- H2O + ginsenoside Rd <=> beta-D-Glucose + ginsenoside F2 (rxn21424)
- H2O + ginsenoside Rd => beta-D-Glucose + 20(S)-ginsenoside Rg3 (rxn21429, EC 2.3.1.-)
- ginsenoside Rd + UDP-GLUCOSE <=> UDP + H+ + ginsenoside Rb1 (rxn25213, EC 2.4.1.-)
- UDP-glucose + ginsenoside Rd <=> UDP + H+ + ginsenoside Rb1 (rxn37377, EC 2.4.1.-, 2.4.1.314)
- 2 H2O + ginsenoside Rd => 2 D-Glucose + (3beta,12beta)-3,12-dihydroxydammar-24-en-20-yl beta-D-glucopyranoside (rxn40688, EC 3.2.1.191, 3.2.1.z)
- H2O + ginsenoside Rd => D-Glucose + 20(S)-ginsenoside Rg3 (rxn44793)
- H2O + ginsenoside Rd => D-Glucose + ginsenoside F2 (rxn47638)
- 2 H2O + ginsenoside Rd => 2 D-Glucose + (20S)-ginsenoside C-K (rxn51239)